arabinan degradation locus of Xanthomonas euvesicatoria (PUL0169)
============================================================

Experimentally studied polysaccharide utilization locus (dbCAN-PUL).
Substrate: arabinan
Direction: degradation
Organism: Xanthomonas euvesicatoria
Genome: AM039952.1, 3088883-3109438
Loci: XCV2724-XCV2729
Evidence: enzyme activity assay, qRT-PCR
PMID: 30092047
CAZyme families: GH121,GH146,GH43_29
Paper: Functional characterization of unique enzymes in Xanthomonas euvesicatoria related to degradation of arabinofurano-oligosaccharides on hydroxyproline-rich glycoproteins. 30092047, PLoS One. 2018 Aug 9;13(8):e0201982. doi: 10.1371/journal.pone.0201982. eCollection 2018.

In this study, we clarified the functions of three uncharacterized enzymes, XCV2724, XCV2728, and XCV2729, in Xanthomonas euvesicatoria, the causal agent of bacterial spot of tomato and pepper. The genes corresponding to the three enzymes are homologs of hypBA1, hypBA2, and hypAA from Bifidobacterium longum and are unique to Xanthomonas spp. among plant pathogenic bacteria. Functional characterization of the recombinant enzymes expressed using microbial systems revealed that they degrade the arabinofurano-oligosaccharides present on hydroxyproline (Hyp)-rich glycoproteins (HRGPs) such as extensin and solanaceous lectins in plant cell walls. These enzymes work coordinately to degrade the oligosaccharides. First, XeHypAA (XCV2728), belonging to the glycoside hydrolase (GH) 43 family, releases L-arabinose from L-arabinofuranose (Araf)-alpha1,3-Araf-ss1,2-Araf-ss1,2-Araf-ss-Hyp (Ara4-Hyp), cleaving its alpha1,3 bond; second, XeHypBA2 (XCV2729), belonging to the GH121 family, releases the disaccharide Araf-ss1,2-Araf from Araf-ss1,2-Araf-ss1,2-Araf-ss-Hyp (Ara3-Hyp); finally, XeHypBA1 (XCV2724), belonging to GH family 127, releases L-arabinose from Araf-ss-Hyp (Ara-Hyp). In summary, the main oligosaccharide structure of Ara4-Hyp on the HRGPs is degraded to Ara3-Hyp, then to Ara-Hyp, and finally to Ara monosaccharides by the action of these three enzymes. HRGPs containing oligosaccharide substrates have been reported to contribute to plant defense, and interestingly, the promoter region of the operon (xehypBA2 and xehypAA) contains the plant-inducible promoter box for binding the regulator protein HrpX involved in pathogenicity. We then analyzed the expression level of the operon gene in hrp-inducing medium and in plants and constructed gene-deletion mutants. However, although the operon was evidently upregulated by HrpX, three single-gene deletion mutants (DeltaxehypBA1, DeltaxehypBA2, DeltaxehypAA) and even a triple-gene deletion mutant (DeltaxehypBA1-BA2-AA) remained pathogenic, and had no effect on nonhost resistance, either, indicating that these three enzymes are not involved in either pathogenicity or nonhost resistance reactions. This is the first report of enzymes in plant pathogenic bacteria that catalyze the degradation of Hyp-linked-L-arabinofuranosides in plant cell walls.

Genes in order:

XCV2724, 1-2376 (-): CAZyme, GH146
XCV2725, 2521-5415 (-): transporter, TC 1.B.14.6.11
XCV2726, 5874-7694 (-): putative peptidase (C-terminal fragment)
XCV2727, 7165-8253 (-): putative peptidase (N-terminal fragment)
XCV2728, 8561-10147 (-): CAZyme, GH43_29
XCV2729, 10144-14502 (-): CAZyme, GH121
XCV2730, 14902-17718 (-): transporter, TC 1.B.14.6.11
XCV2731, 17845-18096 (-): hypothetical protein
XCV2732, 18199-19952 (-): putative secreted protein